Organism: Mus musculus
Source: UbiBrowser, known E3 ligase substrates

Substrates (1):
- Cav1 (caveolin 1, caveolae protein): PMID 28593998

E3 family: RING
E3 ubiquitin ligase: Znrf1 (zinc and ring finger 1)
